Reaction: H2O + D-myo-Inositol 1,2,4,5,6-pentakisphosphate <-> Phosphate + Inositol 1,2,4,6-tetrakisphosphate (SABIO-RK)

Schizosaccharomyces pombe: phosphoinositide 5-phosphatase (EC 3.1.3.36), syj1 (O43001). Source: Comparative mechanistic and substrate specificity study of inositol polyphosphate 5-phosphatase Schizosaccharomyces pombe Synaptojanin and SHIP2 (PMID 15316017).
  - H2O + D-myo-Inositol 1,2,4,5,6-pentakisphosphate => Phosphate + Inositol 1,2,4,6-tetrakisphosphate; cofactor Mg2+
  values for wildtype, pH 7.4, 30.0 °C: kcat/Km(D-myo-Inositol 1,2,4,5,6-pentakisphosphate) 2.49e+04 M^-1 s^-1